Organism: Escherichia coli K-12 MG1655
Source: ECMDB

Reactions of these enzymes among the pathway's metabolites:
1. 3-Dehydroquinate <=> 3-Dehydro-shikimate + Water (R03084; PMID 21988831); enzyme: 3-dehydroquinate dehydratase (aroD)
2. Shikimic acid + Adenosine triphosphate => Adenosine diphosphate + Hydrogen ion + shikimate 3-phosphate + ADP + Shikimate 3-phosphate; enzyme: Shikimate kinase 2 (aroL)
3. Indole + L-Serine => Water + L-Tryptophan (R00674; PMID 21988831); enzyme: Tryptophan synthase alpha chain (trpA), Tryptophan synthase beta chain (trpB)

Proteins:
3-dehydroquinate dehydratase (aroD, b1693, P05194); 3-dehydroquinate synthase (aroB, b3389, P07639); 3-phosphoshikimate 1-carboxyvinyltransferase (aroA, b0908, P0A6D3); Anthranilate synthase component 1 (trpE, b1264, P00895); Anthranilate synthase component II (trpD, b1263, P00904); Aromatic-amino-acid aminotransferase (tyrB, b4054, P04693); Aspartate aminotransferase (aspC, b0928, P00509); Chorismate synthase (aroC, b2329, P12008); Histidinol-phosphate aminotransferase (hisC, b2021, P06986); P-protein (pheA, b2599, P0A9J8); Phospho-2-dehydro-3-deoxyheptonate aldolase, Phe-sensitive (aroG, b0754, P0AB91); Phospho-2-dehydro-3-deoxyheptonate aldolase, Trp-sensitive (aroH, b1704, P00887); Phospho-2-dehydro-3-deoxyheptonate aldolase, Tyr-sensitive (aroF, b2601, P00888); Quinate/shikimate dehydrogenase (ydiB, b1692, P0A6D5); Shikimate dehydrogenase (aroE, b3281, P15770); Shikimate kinase 1 (aroK, b3390, P0A6D7); Shikimate kinase 2 (aroL, b0388, P0A6E1); T-protein (tyrA, b2600, P07023); Tryptophan biosynthesis protein trpCF (trpC, b1262, P00909); Tryptophan synthase alpha chain (trpA, b1260, P0A877); Tryptophan synthase beta chain (trpB, b1261, P0A879)

Metabolites:
1-(2-Carboxyphenylamino)-1'-deoxy-D-ribulose 5'-phosphate; 2-Aminobenzoic acid; 2-Dehydro-3-deoxy-D-arabino-heptonate 7-phosphate; 3-Dehydro-shikimate; 3-Dehydroquinate; 4-Hydroxyphenylpyruvic acid; 5-O-(1-Carboxyvinyl)-3-phosphoshikimate; ADP; Adenosine triphosphate; Aromatic amino acid; Aromatic oxo acid; Carbon dioxide; Chorismate; D-Erythrose 4-phosphate; D-Glyceraldehyde 3-phosphate; Histidinol phosphate; Hydrogen ion; Imidazole acetol-phosphate; Indole; Indoleglycerol phosphate; L-Aspartate-semialdehyde; L-Aspartic acid; L-Glutamate; L-Glutamine; L-Phenylalanine; L-Serine; L-Tryptophan; L-Tyrosine; N-(5-Phospho-D-ribosyl)anthranilate; NAD; NADH; NADP; NADPH; Oxalacetic acid; Phenylpyruvic acid; Phosphate; Phosphoenolpyruvic acid; Phosphoribosyl pyrophosphate; Prephenate; Pyruvic acid; Quinate; Shikimate 3-phosphate; Shikimic acid; Water; alpha-Ketoglutarate

Pathway: Phenylalanine, tyrosine and tryptophan biosynthesis (ec00400)